# small nucleolar RNA SNORD2
KEGG ortholog K14870
Symbol: SNORD2, SNR39B

Genes in model organisms:
* Homo sapiens (human): 124900300, SNORD2
* Mus musculus (house mouse): Snord2
* Saccharomyces cerevisiae (budding yeast): SNR39B
* Arabidopsis thaliana (thale cress): AT2G08755, AT2G35747
* Rattus norvegicus (rat): Snord2
